Reaction: L-homoserine [side 1] + L-cysteine [side 2] = L-homoserine [side 2] + L-cysteine [side 1]
Mass and charge balanced. Transport between compartments.
Compounds:
- L-homoserine (MNXM353; chebi:57476), C4H9NO3, charge 0, SMILES [NH3+][C@@H](CCO)C(=O)[O-]
- L-cysteine (MNXM738068; chebi:35235), C3H7NO2S, charge 0, SMILES [NH3+][C@@H](CS)C(=O)[O-]

The same reaction in each source database:
- BiGG: L-Cysteine [cytosol] + L-Homoserine [extracellular] = L-Homoserine [cytosol] + L-Cysteine [extracellular]
- VMH: L-cysteine [extracellular] + L-homoserine [cytosol] => L-cysteine [cytosol] + L-homoserine [extracellular]

Names: Amino Acid-Polyamine-Organocation (APC)
EC numbers: 2.A.3.8.1
Source identifiers: BiGG r1640, VMH r1640
MetaNetX MNXR105586
